# Virulence (virE operon activation) (PW292592)

Organism: Agrobacterium tumefaciens str. C58
Category: Disease

## Summary
The virE operon is involved in the T-DNA transfer and integration during the infection of plant cells and is part of the larger virulence (vir) regulon located on the Ti (tumor-inducing) plasmid. It encodes proteins that play essential roles in protecting T-DNA during its transfer and guiding it into the plant cell nucleus. The operon is made up of 2 genes – virE1 (encodes a chaperone protein that binds to VirE2 and prevents VirE2’s premature termination before secretion into the plant cell) and virE2 (encodes a single-stranded DNA-binding protein that binds to ssDNA, a DNA transfer intermediate, thus protecting it from degradation by nucleases). Expression is controlled by virA which encodes for transmembrane histidine protein kinase, virG which encodes a cytoplasmic response regulator and the periplasmic sugar-binding protein ChvE. AS binds to transmembrane histidine protein kinase virA, resulting in phosphorylation of virG which then binds to the vir box (10 to 12bp sequences) in the promoter region and initiates transcription.

## Genes in the diagram
virA, virG, virE1, virE2

## Compounds and other labels in the diagram
Ethylbenzene; Promoter; Protein